Automatic matches of the figure's words to Homo sapiens gene names (unchecked): BMI1, STAT3, RIPK3, CDH2
Automatic matches of the figure's words to Mus musculus gene names (unchecked): Bmi1, Stat3, Ripk3, Cdh2

Caption: Schematic diagram of the mechanisms contributing to AL inhibiting cervical cancer progression. AL causes depletion of BMI1 to induce autophagy-dependent necroptotic cell death and inhibits epithelial-mesenchymal transformation through the STAT3 signaling pathway in cervical cancer cells.
Paper: Alantolactone inhibits cervical cancer progression by downregulating BMI1. Xiaodong Sun, et al. Sci Rep. 2021;11:9251. PMC8085045, F7
Pathway figure: Alantolactone inhibits cervical cancer progression by downregulating BMI1
